Copper
Penaeus japonicus, Comparative Toxicogenomics Database, MeSH D003300

Copper results in increased expression of mRNA:
- ABCC5, CASP3, CYCS, GPI, GPX3, MT2, NADH1, SOD1, TP53 (PMID 32062217)
